Herrgård2008_MetabolicNetwork_Yeast (BioModels MODEL0072364382): Transport, Vacuolar
Organism: Saccharomyces cerevisiae
34 reactions.

reaction | equation | compartment | EC | gene rule | PMID
226: L-arginine transport in via proton antiport (vacuolar) | L-Arginine [cytoplasm] + H+ [vacuole] <-> H+ [cytoplasm] + L-Arginine [vacuole] | several | - | - | 15572352
252: L-aspartate transport out via proton symport, vacuolar | L-Aspartate [vacuole] + H+ [vacuole] <-> L-Aspartate [cytoplasm] + H+ [cytoplasm] | several | - | - | 11274162
335: CO2 vacuolar transport | CO2 [cytoplasm] <-> CO2 [vacuole] | several | - | - | -
640: Glycogen vacuolar 'transport' via autophagy | glycogen [cytoplasm] <-> glycogen [vacuole] | several | - | - | 11486014
643: glucose transport, vacuolar | D-Glucose [cytoplasm] <-> D-Glucose [vacuole] | several | - | - | -
665: L-glutamate transport out via proton symport, vacuolar | L-Glutamate [vacuole] + H+ [vacuole] <-> L-Glutamate [cytoplasm] + H+ [cytoplasm] | several | - | - | 11274162
695: Reduced glutathione via ABC system (vacuolar) | Reduced glutathione [cytoplasm] + ATP [vacuole] + H2O [vacuole] <-> ADP [vacuole] + Reduced glutathione [vacuole] + H+ [vacuole] + Phosphate [vacuole] | several | - | - | 9729482
713: H2O transport, vacuolar | H2O [cytoplasm] <-> H2O [vacuole] | several | - | - | -
748: L-histidine transport in via proton antiport (vacuolar) | L-Histidine [cytoplasm] + H+ [vacuole] <-> H+ [cytoplasm] + L-Histidine [vacuole] | several | - | - | 15572352
1556: L-histidine transport in via proton antiport (vacuolar) | L-Histidine [cytoplasm] + H+ [vacuole] <-> H+ [cytoplasm] + L-Histidine [vacuole] | several | - | - | 15572352
1557: L-histidine transport in via proton antiport (vacuolar) | L-Histidine [cytoplasm] + H+ [vacuole] <-> H+ [cytoplasm] + L-Histidine [vacuole] | several | - | - | 15572352
821: L-cystine transport via proton symport (vacuolar) | L-Cystine [vacuole] + H+ [vacuole] <-> L-Cystine [cytoplasm] + H+ [cytoplasm] | several | - | - | 11689434
838: L-lysine transport in via proton antiport (vacuolar) | L-Lysine [cytoplasm] + H+ [vacuole] <-> H+ [cytoplasm] + L-Lysine [vacuole] | several | - | - | 15572352
1585: L-lysine transport in via proton antiport (vacuolar) | L-Lysine [cytoplasm] + H+ [vacuole] <-> H+ [cytoplasm] + L-Lysine [vacuole] | several | - | - | 15572352
1586: L-lysine transport in via proton antiport (vacuolar) | L-Lysine [cytoplasm] + H+ [vacuole] <-> H+ [cytoplasm] + L-Lysine [vacuole] | several | - | - | 15572352
1039: phosphate vacuolar transport via proton symport | H+ [cytoplasm] + Phosphate [cytoplasm] <-> H+ [vacuole] + Phosphate [vacuole] | several | - | - | -
1210: Taurcholate via ABC system (vacuolar) | taurocholic acid [cytoplasm] + ATP [vacuole] + H2O [vacuole] <-> ADP [vacuole] + H+ [vacuole] + Phosphate [vacuole] + taurocholic acid [vacuole] | several | - | - | 9182565
1255: trehalose vacuolar transport via proton symport | H+ [cytoplasm] + Trehalose [cytoplasm] <-> H+ [vacuole] + Trehalose [vacuole] | several | - | - | -
236: L-asparagine transport in via proton antiport (vacuolar) | L-Asparagine [cytoplasm] + H+ [vacuole] <-> H+ [cytoplasm] + L-Asparagine [vacuole] | several | - | - | 11274162
237: L-asparagine transport out via proton symport, vacuolar | L-Asparagine [vacuole] + H+ [vacuole] <-> L-Asparagine [cytoplasm] + H+ [cytoplasm] | several | - | - | 11274162
1387: L-asparagine transport out via proton symport, vacuolar | L-Asparagine [vacuole] + H+ [vacuole] <-> L-Asparagine [cytoplasm] + H+ [cytoplasm] | several | - | - | 11274162
648: L-glutamine transport in via proton antiport (vacuolar) | L-Glutamine [cytoplasm] + H+ [vacuole] <-> H+ [cytoplasm] + L-Glutamine [vacuole] | several | - | - | 11274162
649: L-glutamine transport out via proton symport, vacuolar | L-Glutamine [vacuole] + H+ [vacuole] <-> L-Glutamine [cytoplasm] + H+ [cytoplasm] | several | - | - | 11274162
1522: L-glutamine transport out via proton symport, vacuolar | L-Glutamine [vacuole] + H+ [vacuole] <-> L-Glutamine [cytoplasm] + H+ [cytoplasm] | several | - | - | 11274162
790: L-isoleucine transport in via proton antiport (vacuolar) | L-Isoleucine [cytoplasm] + H+ [vacuole] <-> H+ [cytoplasm] + L-Isoleucine [vacuole] | several | - | - | 11274162
791: L-isoleucine transport out via proton symport, vacuolar | H+ [vacuole] + L-Isoleucine [vacuole] <-> H+ [cytoplasm] + L-Isoleucine [cytoplasm] | several | - | - | 11274162
1565: L-isoleucine transport out via proton symport, vacuolar | H+ [vacuole] + L-Isoleucine [vacuole] <-> H+ [cytoplasm] + L-Isoleucine [cytoplasm] | several | - | - | 11274162
827: L-leucine transport in via proton antiport (vacuolar) | L-Leucine [cytoplasm] + H+ [vacuole] <-> H+ [cytoplasm] + L-Leucine [vacuole] | several | - | - | 11274162
828: L-leucine transport out via proton symport, vacuolar | H+ [vacuole] + L-Leucine [vacuole] <-> H+ [cytoplasm] + L-Leucine [cytoplasm] | several | - | - | 11274162
1582: L-leucine transport out via proton symport, vacuolar | H+ [vacuole] + L-Leucine [vacuole] <-> H+ [cytoplasm] + L-Leucine [cytoplasm] | several | - | - | 11274162
1274: L-tyrosine transport in via proton antiport (vacuolar) | L-Tyrosine [cytoplasm] + H+ [vacuole] <-> H+ [cytoplasm] + L-Tyrosine [vacuole] | several | - | - | 15572352
1275: L-tyrosine transport out via proton symport, vacuolar | H+ [vacuole] + L-Tyrosine [vacuole] <-> H+ [cytoplasm] + L-Tyrosine [cytoplasm] | several | - | - | 11274162
1752: L-tyrosine transport in via proton antiport (vacuolar) | L-Tyrosine [cytoplasm] + H+ [vacuole] <-> H+ [cytoplasm] + L-Tyrosine [vacuole] | several | - | - | 15572352
1753: L-tyrosine transport out via proton symport, vacuolar | H+ [vacuole] + L-Tyrosine [vacuole] <-> H+ [cytoplasm] + L-Tyrosine [cytoplasm] | several | - | - | 11274162